Pathway figure: P-values for testing association of the genes within the MAPK signaling pathway with RA in NARAC studies
Paper: Genome-wide gene and pathway analysis. Li Luo, et al. Eur J Hum Genet. 2010 Sep;18(9):1045-1053. PMC2924916, F3
Candidate Homo sapiens genes, from OCR of the figure and alias matching: NGF, BDNF, BRAF, EGF, KRAS, SRF, RRAS, MOS, MYC, FLNB, JUN, PTPRR, TRAF2, DAXX, FAS, MAX, TRAF6, ECSIT, NLK

Caption: P-values for testing association of the genes within the MAPK signaling pathway with RA in NARAC studies. Blocks including significant genes are in red color, blocks including mild significant genes are in light red color and blocks including no significant genes are in green color.
